A glycan

Properties
- Mass: 1712.6 (Cer)
- Composition: (Gal)4 (Glc)1 (GlcNAc)3 (LFuc)2 (Cer)1

This glycan is (Gal)4 (Glc)1 (GlcNAc)3 (LFuc)2 (Cer)1.
KEGG glycan G00882

Cross-references
- CCSD
- GlyTouCan: G41441JX
- JCGGDB: JCGG-STR030327
